Nr3c1: innate immunity interactions
Curated in InnateDB. Organism: Mus musculus.

- Ncoa2 interacts with Nr3c1 (physical association). pull down, PMID 8643509
- Nr3c1 interacts with Cyp24a1 (physical association; Cyp24a1 dna). chromatin immunoprecipitation assay, osteoblast, head, PMID 20564225
- Nr3c1 interacts with Ipo13 (physical association). anti bait coimmunoprecipitation, testis, PMID 27993670
- Nr3c1 interacts with Stat6 (physical association). anti bait coimmunoprecipitation, T cell, T-lymphocyte cell line, PMID 11150515